Relations of Homo sapiens SUCLA2-AS1 in Comparative Toxicogenomics Database, through Pathway Commons

SUCLA2-AS1 is affected by Lactic Acid [PMID 30851411]; bisphenol A [PMID 33476716].